KEGG_PORPHYRIN_AND_CHLOROPHYLL_METABOLISM
Arabidopsis thaliana, PlantGSEA

Porphyrin and chlorophyll metabolism

NA

Authors: Liming Lai and Xijin Ge
Collection: KEGG

Genes (26):
GUN5 PPOX HEMA2 HEMB1 FC1 LIN2 HEMA3 COX15 G4 GSA2 GSA1 UPM1 hemb2 COX10 HY2 HEMC HEMA1 ALB1 CLH2 ERS AT5G26710 HEMG2 CHLI1 AT5G63290 CRD1
CLH1
